Pathway figure: Norepinephrine transporter defects lead to sympathetic hyperactivity in Familial Dysautonomia models
Paper: Norepinephrine transporter defects lead to sympathetic hyperactivity in Familial Dysautonomia models. Hsueh-Fu Wu, et al. Nat Commun. 2022;13:7032. PMC9671909, F6
Text mining of the figure suggests these Homo sapiens genes: ELP1, RAB3A, TH
Text mining of the figure suggests these Mus musculus genes: fd, Elp1, Rab3a, ap, Th

Caption: In healthy postganglionic sympathetic neurons (symNs) (a), norepinephrine (NE) secretion in the axon terminal is properly regulated by norepinephrine transporter (NET), which reuptakes about 80% of released NE, α adrenergic receptors (αAR), which downregulate NE secretion and β adrenergic receptors (βAR), which upregulate NE secretion. NET is trafficked to the cell membrane with the help of RAB proteins. In FD symNs (b), NET expression is decreased, leading to oversecreted NE. NET trafficking might be affected by the downregulation of RAB3A. In addition, our results indicate that βAR in FD symNs might have stronger response than healthy symNs, which might further strengthen the release of NE and symN activity. Several therapeutic targets are identified in this study using a selection of clinical compounds: flupirtine activates potassium channels (K channel) and induces neural depolarization; carbidopa blocks NE synthetic pathway and thus reduces NE overspill; dexmedetomidine (Dexmed) activates αAR while propranolol inhibits βAR. All these drugs suppress FD symN hyperactivity in vitro.
